Organism: Arabidopsis thaliana
Source: PlantGSEA

Genes (51):
- EXPA8 (expansin A8)
- AT4G00780 (TRAF-like family protein)
- AT3G16670 (Pollen Ole e 1 allergen and extensin family protein)
- AT1G67870 (glycine-rich protein)
- AT5G64110 (Peroxidase superfamily protein)
- AT3G06070 (uncharacterized protein)
- FRU (FER-like regulator of iron uptake)
- TGG2 (glucoside glucohydrolase 2)
- AT2G28780 (P-hydroxybenzoic acid efflux pump subunit)
- AT1G06360 (Fatty acid desaturase family protein)
- AAP2 (amino acid permease 2)
- OFP16 (ovate family protein 16)
- CER4 (Jojoba acyl CoA reductase-related male sterility protein)
- MAM1 (methylthioalkylmalate synthase 1)
- IMD1 (isopropylmalate dehydrogenase 1)
- AT2G17880 (Chaperone DnaJ-domain superfamily protein)
- AT4G29030 (Putative membrane lipoprotein)
- AAP4 (amino acid permease 4)
- IMS2 (2-isopropylmalate synthase 2)
- AK3 (aspartate kinase 3)
- FRO2 (ferric reduction oxidase 2)
- CYP78A5 (cytochrome P450, family 78, subfamily A, polypeptide 5)
- FRO4 (ferric reduction oxidase 4)
- AT3G54500 (agglutinin-like protein)
- AGP30 (arabinogalactan protein 30)
- BCAT4 (branched-chain aminotransferase4)
- BAT5 (bile acid transporter 5)
- AGL12 (AGAMOUS-like 12)
- NRT1.5 (nitrate transporter 1.5)
- AT4G12545 (Bifunctional inhibitor/lipid-transfer protein/seed storage 2S albumin superfamily protein)
- GASA6 (Gibberellin-regulated family protein)
- UMAMIT4 (nodulin MtN21 /EamA-like transporter family protein)
- IRT1 (iron-regulated transporter 1)
- AT1G06830 (Glutaredoxin family protein)
- MTPA2 (metal tolerance protein A2)
- BGLU33 (beta glucosidase 33)
- PP2-A8 (phloem protein 2-A8)
- AT5G20970 (HSP20-like chaperones superfamily protein)
- UGT84A2 (UDP-Glycosyltransferase superfamily protein)
- IAMT1 (IAA carboxylmethyltransferase 1)
- GSTF11 (glutathione S-transferase F11)
- AT2G20670 (sugar phosphate exchanger, putative (DUF506))
- AT1G05700 (Leucine-rich repeat transmembrane protein kinase protein)
- AT5G19120 (Eukaryotic aspartyl protease family protein)
- MLP34 (MLP-like protein 34)
- GSTL1 (glutathione transferase lambda 1)
- DJ1F (Class I glutamine amidotransferase-like superfamily protein)
- AIR1 (Auxin-Induced in Root cultures 1)
- AT3G62040 (Haloacid dehalogenase-like hydrolase (HAD) superfamily protein)
- PYL6 (PYR1-like 6)
- bZIP (basic leucine-zipper 8)

Reduced  RNA level genes with at least a 5-fold  in tdt-1 mutants (Table S1 PubmedID:17513503)

Gene list: GOERES_5FC_TDT-1MUTANT_DN
The role and essentiality of silicon (Si) in plant biology have been debated for >150 years despite numerous reports describing its beneficial properties. To obtain unique insights regarding the effect of Si on plants, we performed a complete transcriptome analysis of both control and powdery mildew-stressed Arabidopsis plants, with or without Si application, using a 44K microarray. Surprisingly, the expression of all but two genes was unaffected by Si in control plants, a result contradicting reports of a possible direct effect of Si as a fertilizer. In contrast, inoculation of plants, treated or not with Si, altered the expression of a set of nearly 4,000 genes. After functional categorization, many of the up-regulated genes were defense-related, whereas a large proportion of down-regulated genes were involved in primary metabolism. Regulated defense genes included R genes, stress-related transcription factors, genes involved in signal transduction, the biosynthesis of stress hormones (SA, JA, ethylene), and the metabolism of reactive oxygen species. In inoculated plants treated with Si, the magnitude of down-regulation was attenuated by >25%, an indication of stress alleviation. Our results demonstrate that Si treatment had no effect on the metabolism of unstressed plants, suggesting a nonessential role for the element but that it has beneficial properties attribuTable to modulation of a more efficient response to pathogen stress.
Authors: Liming Lai and Xijin Ge
Collection: Literature
